two disacharide linked murein units, pentapeptide corsslinked tripeptide (A2pm->A2pm) (middle of chain) (cpd15513) in ModelSEED biochemistry

formula C74H112N14O39, charge -4, mass 1820.0

BiGG murein5px3p

Formed in:
- two linked disacharide pentapeptide murein units (uncrosslinked, middle of chain) <=> H2O + Ala-Ala + two disacharide linked murein units, pentapeptide corsslinked tripeptide (A2pm->A2pm) (middle of chain) (rxn08888)
Consumed in:
- H2O + two disacharide linked murein units, pentapeptide corsslinked tripeptide (A2pm->A2pm) (middle of chain) <=> Ala-Ala + two disacharide linked murein units, tripeptide crosslinked tripeptide (A2pm->A2pm) (middle of chain) (rxn08930, EC 3.4.17.13)
- 2 H2O + two disacharide linked murein units, pentapeptide corsslinked tripeptide (A2pm->A2pm) (middle of chain) <=> two linked disacharide pentapeptide and tripeptide murein units (uncrosslinked, middle of chain) (rxn08932)